Causal activity model. Organism: Drosophila melanogaster.

1. alpha,alpha-trehalose-phosphate synthase (UDP-forming) activity, enabled by Tps1 [direct assay: PMID 22762304]
   D-glucopyranose 6-phosphate(2-) + UDP-alpha-D-glucose(2-) => alpha,alpha-trehalose 6-phosphate(2-) [FB:FBrf0218846, PMID 22762304]
   occurs in: cytosol (part of fat body) [GO_REF:0000024]
   part of: trehalose biosynthetic process [PMID 25451929]

2. trehalose-phosphatase activity, enabled by Tps1 [direct assay: PMID 27469628]
   alpha,alpha-trehalose 6-phosphate(2-) => alpha,alpha-trehalose [FB:FBrf0233011, PMID 27469628]
   occurs in: cytosol (part of fat body) [GO_REF:0000024]
   part of: trehalose biosynthetic process [PMID 25451929]

3. trehalose transmembrane transporter activity, enabled by Tret1 [direct assay: PMID 20035867]
   alpha,alpha-trehalose => alpha,alpha-trehalose [FB:FBrf0210033, FB:FBrf0249104, PMID 20035867, PMID 34032568]
   occurs in: plasma membrane (part of fat body) [PMID 20035867]
   part of: trehalose transport [PMID 20035867]

Gene products: Tps1, Tret1

Model: trehalose biosynthesis from glucose-6-P (Dmel)
Copied from S.cerevisae